monoisoamyl-2,3-dimercaptosuccinate
Rattus norvegicus, Comparative Toxicogenomics Database, MeSH C091888

Monoisoamyl-2,3-dimercaptosuccinate results in decreased activity of protein:
- Alad (PMID 16040228)

Interactions in context:
- monoisoamyl-2,3-dimercaptosuccinate inhibits the reaction [arsenite results in decreased activity of ALAD protein] (PMID 15202869)
- monoisoamyl-2,3-dimercaptosuccinate inhibits the reaction [gallium arsenide results in decreased activity of ALAD protein] (PMID 12084615)
- [Taurine co-treated with monoisoamyl-2,3-dimercaptosuccinate] inhibits the reaction [sodium arsenite results in decreased activity of ALAD protein] (PMID 19794907)
- monoisoamyl-2,3-dimercaptosuccinate inhibits the reaction [Cacodylic Acid results in increased expression of BIRC5 mRNA] (PMID 32474354)
- [Calcium co-treated with Zinc] affects the reaction [monoisoamyl-2,3-dimercaptosuccinate affects the reaction [sodium arsenite results in increased expression of CASP3 mRNA]] (PMID 24184500)
- monoisoamyl-2,3-dimercaptosuccinate affects the reaction [sodium arsenite results in increased expression of CASP3 mRNA] (PMID 24184500)
- monoisoamyl-2,3-dimercaptosuccinate inhibits the reaction [lead acetate promotes the reaction [sodium arsenite results in increased expression of CASP3 mRNA]] (PMID 23906897)
- monoisoamyl-2,3-dimercaptosuccinate inhibits the reaction [lead acetate results in increased expression of CASP3 mRNA] (PMID 23906897)
- monoisoamyl-2,3-dimercaptosuccinate inhibits the reaction [sodium arsenite promotes the reaction [lead acetate results in increased expression of CASP3 mRNA]] (PMID 23906897)
- monoisoamyl-2,3-dimercaptosuccinate inhibits the reaction [sodium arsenite results in increased activity of CASP3 protein] (PMID 21513725)
- monoisoamyl-2,3-dimercaptosuccinate inhibits the reaction [sodium arsenite results in increased expression of CASP3 mRNA] (PMID 23906897)
- [Calcium co-treated with Zinc] affects the reaction [monoisoamyl-2,3-dimercaptosuccinate affects the reaction [sodium arsenite results in increased expression of CASP9 mRNA]] (PMID 24184500)
- monoisoamyl-2,3-dimercaptosuccinate affects the reaction [sodium arsenite results in increased expression of CASP9 mRNA] (PMID 24184500)
- monoisoamyl-2,3-dimercaptosuccinate inhibits the reaction [lead acetate promotes the reaction [sodium arsenite results in increased expression of CASP9 mRNA]] (PMID 23906897)
- monoisoamyl-2,3-dimercaptosuccinate inhibits the reaction [lead acetate results in increased expression of CASP9 mRNA] (PMID 23906897)
- monoisoamyl-2,3-dimercaptosuccinate inhibits the reaction [sodium arsenite promotes the reaction [lead acetate results in increased expression of CASP9 mRNA]] (PMID 23906897)
- monoisoamyl-2,3-dimercaptosuccinate inhibits the reaction [sodium arsenite results in increased expression of CASP9 mRNA] (PMID 23906897)
- [Calcium co-treated with Zinc] affects the reaction [monoisoamyl-2,3-dimercaptosuccinate affects the reaction [sodium arsenite results in decreased activity of CAT protein]] (PMID 24184500)
- monoisoamyl-2,3-dimercaptosuccinate affects the reaction [sodium arsenite results in decreased activity of CAT protein] (PMID 24184500)
- monoisoamyl-2,3-dimercaptosuccinate inhibits the reaction [Cacodylic Acid results in increased activity of CAT protein] (PMID 32474354)
- monoisoamyl-2,3-dimercaptosuccinate inhibits the reaction [Cadmium Chloride results in decreased activity of CAT protein] (PMID 21911053)
- monoisoamyl-2,3-dimercaptosuccinate inhibits the reaction [lead acetate promotes the reaction [sodium arsenite results in decreased activity of CAT protein]] (PMID 23906897)
- monoisoamyl-2,3-dimercaptosuccinate inhibits the reaction [lead acetate results in decreased activity of CAT protein] (PMID 23906897)
- monoisoamyl-2,3-dimercaptosuccinate inhibits the reaction [sodium arsenite promotes the reaction [lead acetate results in decreased activity of CAT protein]] (PMID 23906897)
- monoisoamyl-2,3-dimercaptosuccinate inhibits the reaction [sodium arsenite results in decreased activity of CAT protein] (PMID 23906897)
- monoisoamyl-2,3-dimercaptosuccinate inhibits the reaction [sodium arsenite results in increased activity of CAT protein] (PMID 32474354)
- monoisoamyl-2,3-dimercaptosuccinate promotes the reaction [Taurine inhibits the reaction [sodium arsenite results in increased activity of CAT protein]] (PMID 19794907)
- [Calcium co-treated with Zinc] affects the reaction [monoisoamyl-2,3-dimercaptosuccinate affects the reaction [sodium arsenite results in decreased activity of GSR protein]] (PMID 24184500)
- monoisoamyl-2,3-dimercaptosuccinate affects the reaction [sodium arsenite results in decreased activity of GSR protein] (PMID 24184500)
- monoisoamyl-2,3-dimercaptosuccinate inhibits the reaction [Cadmium Chloride results in decreased activity of GSR protein] (PMID 21911053)
- monoisoamyl-2,3-dimercaptosuccinate inhibits the reaction [sodium arsenite results in decreased activity of GSR protein] (PMID 23644418)
- monoisoamyl-2,3-dimercaptosuccinate inhibits the reaction [Cacodylic Acid results in increased expression of MMP9 protein] (PMID 32474354)
- monoisoamyl-2,3-dimercaptosuccinate inhibits the reaction [sodium arsenite results in increased expression of MMP9 mRNA] (PMID 32474354)
- monoisoamyl-2,3-dimercaptosuccinate inhibits the reaction [sodium arsenite results in increased expression of MMP9 protein] (PMID 32474354)
- [Calcium co-treated with Zinc] affects the reaction [monoisoamyl-2,3-dimercaptosuccinate affects the reaction [sodium arsenite results in decreased activity of SOD1 protein]] (PMID 24184500)
- monoisoamyl-2,3-dimercaptosuccinate affects the reaction [sodium arsenite results in decreased activity of SOD1 protein] (PMID 24184500)
- monoisoamyl-2,3-dimercaptosuccinate inhibits the reaction [lead acetate promotes the reaction [sodium arsenite results in decreased activity of SOD1 protein]] (PMID 23906897)
- monoisoamyl-2,3-dimercaptosuccinate inhibits the reaction [lead acetate results in decreased activity of SOD1 protein] (PMID 23906897)
- monoisoamyl-2,3-dimercaptosuccinate inhibits the reaction [sodium arsenite promotes the reaction [lead acetate results in decreased activity of SOD1 protein]] (PMID 23906897)
- monoisoamyl-2,3-dimercaptosuccinate inhibits the reaction [sodium arsenite results in decreased activity of SOD1 protein] (PMID 23644418, 23906897)
- [Calcium co-treated with Zinc] affects the reaction [monoisoamyl-2,3-dimercaptosuccinate affects the reaction [sodium arsenite results in decreased activity of SOD2 protein]] (PMID 24184500)
- monoisoamyl-2,3-dimercaptosuccinate affects the reaction [sodium arsenite results in decreased activity of SOD2 protein] (PMID 24184500)
- monoisoamyl-2,3-dimercaptosuccinate inhibits the reaction [lead acetate promotes the reaction [sodium arsenite results in decreased activity of SOD2 protein]] (PMID 23906897)
- monoisoamyl-2,3-dimercaptosuccinate inhibits the reaction [lead acetate results in decreased activity of SOD2 protein] (PMID 23906897)
- monoisoamyl-2,3-dimercaptosuccinate inhibits the reaction [sodium arsenite promotes the reaction [lead acetate results in decreased activity of SOD2 protein]] (PMID 23906897)
- monoisoamyl-2,3-dimercaptosuccinate inhibits the reaction [sodium arsenite results in decreased activity of SOD2 protein] (PMID 23644418, 23906897)

Effects on cell and tissue processes:
- monoisoamyl-2,3-dimercaptosuccinate inhibits the reaction [sodium arsenite results in increased cellular metabolic process], in Urinary Bladder, Cell Line, Tumor (PMID 32474354)
- monoisoamyl-2,3-dimercaptosuccinate inhibits the reaction [[Cacodylic Acid results in increased cellular response to DNA damage stimulus] which results in increased abundance of 8-Hydroxy-2'-Deoxyguanosine], in Urinary Bladder (PMID 32474354)
- monoisoamyl-2,3-dimercaptosuccinate inhibits the reaction [[sodium arsenite results in increased cellular response to DNA damage stimulus] which results in increased abundance of 8-Hydroxy-2'-Deoxyguanosine], in Serum (PMID 32474354)
- monoisoamyl-2,3-dimercaptosuccinate inhibits the reaction [[sodium arsenite results in increased cellular response to DNA damage stimulus] which results in increased abundance of 8-Hydroxy-2'-Deoxyguanosine], in Urinary Bladder (PMID 32474354)
- monoisoamyl-2,3-dimercaptosuccinate inhibits the reaction [sodium arsenite affects cellular response to sodium arsenite], in Cerebellum (PMID 23644418)
- monoisoamyl-2,3-dimercaptosuccinate inhibits the reaction [sodium arsenite affects cellular response to sodium arsenite], in Cerebral Cortex (PMID 23644418)
- monoisoamyl-2,3-dimercaptosuccinate inhibits the reaction [sodium arsenite affects cellular response to sodium arsenite], in Hippocampus (PMID 23644418)
- monoisoamyl-2,3-dimercaptosuccinate inhibits the reaction [[Cacodylic Acid affects glutathione metabolic process] which results in decreased abundance of Glutathione], in Serum (PMID 32474354)
- monoisoamyl-2,3-dimercaptosuccinate inhibits the reaction [[Cacodylic Acid affects glutathione metabolic process] which results in decreased abundance of Glutathione], in Urinary Bladder, Cell Line, Tumor (PMID 32474354)
- monoisoamyl-2,3-dimercaptosuccinate inhibits the reaction [[sodium arsenite affects glutathione metabolic process] which results in decreased abundance of Glutathione], in Serum (PMID 32474354)
- monoisoamyl-2,3-dimercaptosuccinate inhibits the reaction [[sodium arsenite affects glutathione metabolic process] which results in decreased abundance of Glutathione], in Urinary Bladder (PMID 32474354)
- monoisoamyl-2,3-dimercaptosuccinate inhibits the reaction [[sodium arsenite affects glutathione metabolic process] which results in decreased abundance of Glutathione], in Urinary Bladder, Cell Line, Tumor (PMID 32474354)
- [Calcium co-treated with Zinc] affects the reaction [monoisoamyl-2,3-dimercaptosuccinate affects the reaction [sodium arsenite results in decreased glutathione peroxidase activity]], in Cerebral Cortex (PMID 24184500)
- [Calcium co-treated with Zinc] affects the reaction [monoisoamyl-2,3-dimercaptosuccinate affects the reaction [sodium arsenite results in decreased glutathione peroxidase activity]], in Cerebellum (PMID 24184500)
- [Calcium co-treated with Zinc] affects the reaction [monoisoamyl-2,3-dimercaptosuccinate affects the reaction [sodium arsenite results in decreased glutathione peroxidase activity]], in Hippocampus (PMID 24184500)
- monoisoamyl-2,3-dimercaptosuccinate affects the reaction [sodium arsenite results in decreased glutathione peroxidase activity], in Cerebral Cortex (PMID 24184500)
- monoisoamyl-2,3-dimercaptosuccinate affects the reaction [sodium arsenite results in decreased glutathione peroxidase activity], in Cerebellum (PMID 24184500)
- monoisoamyl-2,3-dimercaptosuccinate affects the reaction [sodium arsenite results in decreased glutathione peroxidase activity], in Hippocampus (PMID 24184500)
- monoisoamyl-2,3-dimercaptosuccinate inhibits the reaction [lead acetate promotes the reaction [sodium arsenite results in decreased glutathione peroxidase activity]], in Brain (PMID 23906897)
- monoisoamyl-2,3-dimercaptosuccinate inhibits the reaction [lead acetate results in decreased glutathione peroxidase activity], in Brain (PMID 23906897)
- monoisoamyl-2,3-dimercaptosuccinate inhibits the reaction [sodium arsenite promotes the reaction [lead acetate results in decreased glutathione peroxidase activity]], in Brain (PMID 23906897)
- monoisoamyl-2,3-dimercaptosuccinate inhibits the reaction [sodium arsenite results in decreased glutathione peroxidase activity], in Brain (PMID 23906897)
- [Calcium co-treated with Zinc] affects the reaction [monoisoamyl-2,3-dimercaptosuccinate affects the reaction [sodium arsenite results in increased glutathione transferase activity]], in Cerebral Cortex (PMID 24184500)
- [Calcium co-treated with Zinc] affects the reaction [monoisoamyl-2,3-dimercaptosuccinate affects the reaction [sodium arsenite results in increased glutathione transferase activity]], in Cerebellum (PMID 24184500)
- [Calcium co-treated with Zinc] affects the reaction [monoisoamyl-2,3-dimercaptosuccinate affects the reaction [sodium arsenite results in increased glutathione transferase activity]], in Hippocampus (PMID 24184500)
- monoisoamyl-2,3-dimercaptosuccinate affects the reaction [sodium arsenite results in increased glutathione transferase activity], in Cerebral Cortex (PMID 24184500)
- monoisoamyl-2,3-dimercaptosuccinate affects the reaction [sodium arsenite results in increased glutathione transferase activity], in Cerebellum (PMID 24184500)
- monoisoamyl-2,3-dimercaptosuccinate affects the reaction [sodium arsenite results in increased glutathione transferase activity], in Hippocampus (PMID 24184500)
- [Calcium co-treated with Zinc] affects the reaction [monoisoamyl-2,3-dimercaptosuccinate affects the reaction [sodium arsenite results in increased lipid catabolic process]], in Cerebral Cortex (PMID 24184500)
- [Calcium co-treated with Zinc] affects the reaction [monoisoamyl-2,3-dimercaptosuccinate affects the reaction [sodium arsenite results in increased lipid catabolic process]], in Cerebellum (PMID 24184500)
- [Calcium co-treated with Zinc] affects the reaction [monoisoamyl-2,3-dimercaptosuccinate affects the reaction [sodium arsenite results in increased lipid catabolic process]], in Hippocampus (PMID 24184500)
- monoisoamyl-2,3-dimercaptosuccinate affects the reaction [sodium arsenite results in increased lipid catabolic process], in Cerebral Cortex (PMID 24184500)
- monoisoamyl-2,3-dimercaptosuccinate affects the reaction [sodium arsenite results in increased lipid catabolic process], in Cerebellum (PMID 24184500)
- monoisoamyl-2,3-dimercaptosuccinate affects the reaction [sodium arsenite results in increased lipid catabolic process], in Hippocampus (PMID 24184500)
- monoisoamyl-2,3-dimercaptosuccinate inhibits the reaction [[Cacodylic Acid affects lipid catabolic process] which results in increased abundance of Thiobarbituric Acid Reactive Substances], in Urinary Bladder (PMID 32474354)
- monoisoamyl-2,3-dimercaptosuccinate inhibits the reaction [[sodium arsenite affects lipid catabolic process] which results in increased abundance of Thiobarbituric Acid Reactive Substances], in Serum (PMID 32474354)
- monoisoamyl-2,3-dimercaptosuccinate inhibits the reaction [[sodium arsenite affects lipid catabolic process] which results in increased abundance of Thiobarbituric Acid Reactive Substances], in Urinary Bladder (PMID 32474354)
- monoisoamyl-2,3-dimercaptosuccinate inhibits the reaction [sodium arsenite affects membrane lipid catabolic process], in Cerebellum (PMID 23644418)
- monoisoamyl-2,3-dimercaptosuccinate inhibits the reaction [sodium arsenite affects membrane lipid catabolic process], in Cerebral Cortex (PMID 23644418)
- monoisoamyl-2,3-dimercaptosuccinate inhibits the reaction [sodium arsenite affects membrane lipid catabolic process], in Hippocampus (PMID 23644418)
- monoisoamyl-2,3-dimercaptosuccinate inhibits the reaction [sodium arsenite affects negative regulation of glutathione peroxidase activity], in Hippocampus (PMID 23644418)
- monoisoamyl-2,3-dimercaptosuccinate inhibits the reaction [sodium arsenite affects negative regulation of glutathione peroxidase activity], in Cerebral Cortex (PMID 23644418)
- monoisoamyl-2,3-dimercaptosuccinate inhibits the reaction [sodium arsenite affects negative regulation of glutathione peroxidase activity], in Cerebellum (PMID 23644418)
- monoisoamyl-2,3-dimercaptosuccinate inhibits the reaction [sodium arsenite affects negative regulation of superoxide dismutase activity], in Hippocampus (PMID 23644418)
- monoisoamyl-2,3-dimercaptosuccinate inhibits the reaction [sodium arsenite affects negative regulation of superoxide dismutase activity], in Cerebral Cortex (PMID 23644418)
- monoisoamyl-2,3-dimercaptosuccinate inhibits the reaction [sodium arsenite affects negative regulation of superoxide dismutase activity], in Cerebellum (PMID 23644418)
- monoisoamyl-2,3-dimercaptosuccinate inhibits the reaction [[Cacodylic Acid affects reactive nitrogen species metabolic process] which results in increased abundance of Nitrites], in Urinary Bladder (PMID 32474354)
- monoisoamyl-2,3-dimercaptosuccinate inhibits the reaction [[sodium arsenite affects reactive nitrogen species metabolic process] which results in increased abundance of Nitrites], in Urinary Bladder (PMID 32474354)
- monoisoamyl-2,3-dimercaptosuccinate inhibits the reaction [[Cacodylic Acid affects reactive oxygen species metabolic process] which results in increased abundance of Reactive Oxygen Species], in Urinary Bladder (PMID 32474354)
- monoisoamyl-2,3-dimercaptosuccinate inhibits the reaction [[sodium arsenite affects reactive oxygen species metabolic process] which results in increased abundance of Reactive Oxygen Species], in Serum (PMID 32474354)
- monoisoamyl-2,3-dimercaptosuccinate inhibits the reaction [[sodium arsenite affects reactive oxygen species metabolic process] which results in increased abundance of Reactive Oxygen Species], in Urinary Bladder (PMID 32474354)
- monoisoamyl-2,3-dimercaptosuccinate inhibits the reaction [[sodium arsenite affects reactive oxygen species metabolic process] which results in increased abundance of Reactive Oxygen Species], in Urinary Bladder, Cell Line, Tumor, Intracellular Space (PMID 32474354)
- monoisoamyl-2,3-dimercaptosuccinate inhibits the reaction [sodium arsenite affects response to oxidative stress], in Cerebellum (PMID 23644418)
- monoisoamyl-2,3-dimercaptosuccinate inhibits the reaction [sodium arsenite affects response to oxidative stress], in Cerebral Cortex (PMID 23644418)
- monoisoamyl-2,3-dimercaptosuccinate inhibits the reaction [sodium arsenite affects response to oxidative stress], in Hippocampus (PMID 23644418)
- monoisoamyl-2,3-dimercaptosuccinate inhibits the reaction [Cacodylic Acid results in increased superoxide dismutase activity], in Serum (PMID 32474354)
- monoisoamyl-2,3-dimercaptosuccinate inhibits the reaction [sodium arsenite results in increased superoxide dismutase activity], in Serum (PMID 32474354)
- monoisoamyl-2,3-dimercaptosuccinate inhibits the reaction [sodium arsenite results in increased superoxide dismutase activity], in Urinary Bladder (PMID 32474354)
- monoisoamyl-2,3-dimercaptosuccinate inhibits the reaction [sodium arsenite results in increased wound healing, spreading of cells], in Urinary Bladder, Cell Line, Tumor (PMID 32474354)
